Immunosuppressive effect of the tumor microenvironment
The roles of glucose metabolic reprogramming in chemo- and radio-resistance. Jinguan Lin, et al. J Exp Clin Cancer Res. 2019;38:218. PMC6533757, F3

The immunosuppressive effect of the tumor microenvironment. The hypoxia and acidosis of the tumor microenvironment (TME) contribute to immunosuppression via several mechanisms. These mechanisms include increased accumulation, activation, and expansion of immunosuppressive regulatory T (Treg) cells; recruitment of inflammatory monocytes and tumor-associated macrophages (TAMs) and reprogramming of TAMs towards the pro-tumor M2 phenotype; suppression of dendritic cell (DC) maturation, which results in inhibiting activation of tumour-specific cytotoxic T lymphocytes (CTLs). Importantly, the programmed cell death protein 1 (PD-1)–programmed cell death 1 ligand 1 (PD-L1) pathway is often activated in the TME as a mechanism to evade anticancer immune responses, with up-regulation of PD-L1 expression on TAMs, DCs, and tumor cells. In addition, tumor-infiltrating CTLs typically up-regulate PD-1, limiting their cytotoxic potential against tumor cells. CCL20, C-C-motif chemokine ligand 20; CXCL, C-X-C-motif chemokine ligand; GM-CSF, granulocyte–macrophage colony-stimulating factor; TGFβ, transforming growth factor β; IL, Interleukin

Text mining of the figure suggests these Homo sapiens genes: CXCL8, IL32, CXCL12, TAM
